Possible Homo sapiens genes, matched automatically to the figure's text: ATP8A2, APRT, MFAP1, IMPA1, BRAP, PNP, PPY, SLC2A2, SEMA6A

Caption: Fructose metabolism in the body. The fructose ingested by the body will be first transported to the enterocyte via GLUT5, and then absorbed and metabolized in an insulin-independent manner. Through all the processes of metabolism in the small intestine, uric acid is produced. The rapid phosphorylation of fructose into fructose 1-phosphate requires ATP to provide a phosphate molecule, which reduces intracellular levels of ATP, GTP, and phosphate, leading to the accumulation of AMP and activation of AMP deaminase. AMP generates IMP under the action of AMP deaminase. IMP levels are elevated, which is metabolized with GMP to produce uric acid. Uric acid, in turn, inhibits AMP-activated protein kinases, which promotes more AMP metabolism through AMP deaminase, resulting in more uric acid production. The extent to which fructose enters the liver through the small intestine depends on the amount of fructose ingested. Fructose metabolism appears to be a saturation process in the intestinal, with only high doses of dietary fructose spreading to the portal circulation through the transporter GLUT2 and further extracted by the liver. Fructose and eventual metabolism in the liver produce pyruvate and acetyl-CoA, leading to adipogenesis, and the metabolic processes accompanied by rapid depletion of intracellular ATP and Pi and the production of corresponding uric acid. Renal proximal straight tubule expression of fructokinase and aldolase B is the main site of fructose metabolism under physiological conditions, continuous intake of large amounts of fructose leads to renal metabolism exceeding the threshold, resulting in a large amount of ATP depletion and inflammatory response, and finally a large amount of uric acid production and tubular damage. In addition, endogenous fructose obtained by the polyol pathway in the kidneys may be another potential mechanism for causing kidney damage and uric acid production.
Paper: The Interaction Between Dietary Fructose and Gut Microbiota in Hyperuricemia and Gout. Xin-yu Fang, et al. Front Nutr. 2022;9:890730. PMC9257186, F1
Pathway figure: Interaction Between Dietary Fructose and Gut Microbiota in Hyperuricemia and Gout
